ALG7, UDP-N-acetylglucosamine--dolichyl-phosphate N-acetylglucosaminephosphotransferase (Saccharomyces cerevisiae S288c)
============================================================

Lipid-related gene in the LIPID MAPS Proteome Database (LMP007029). Gene ID 852545. UniProt P07286.

Synonyms: TUR1
Alternate names: UDP-N-acetylglucosamine--dolichyl-phosphate N-acetylglucosaminephosphotransferase
EC Number: 2.7.8.15
Catalytic Activity: UDP-N-acetyl-D-glucosamine + dolichyl phosphate = UMP + N-acetyl-D-glucosaminyl-diphosphodolichol.
Enzyme Regulation: Inhibited by tunicamycin.
Function: Catalyzes the initial step in the synthesis of dolichol- P-P-oligosaccharides.
Pathway: Protein modification; protein glycosylation.
Similarity: Belongs to the glycosyltransferase 4 family. {ECO:0000305}.
Subcellular Location: Endoplasmic reticulum membrane; Multi-pass membrane protein.
KEGG pathways: Metabolic pathways; N-Glycan biosynthesis
GO function: UDP-N-acetylglucosamine-dolichyl-phosphate N-acetylglucosaminephosphotransferase activity (IMP); phospho-N-acetylmuramoyl-pentapeptide-transferase activity (IEA); transferase activity, transferring glycosyl groups (IEA)
GO process: aerobic respiration (IMP); protein N-linked glycosylation (IMP)
GO component: UDP-N-acetylglucosamine transferase complex (IDA); integral component of membrane (IEA)
Domains: Glycosyl transferase, family 4